homocitrate synthase NifV
KEGG ortholog K02594
Symbol: nifV
EC: 2.3.3.14

## Reactions catalysed
- Acetyl-CoA + H2O + 2-Oxoglutarate <=> (R)-2-Hydroxybutane-1,2,4-tricarboxylate + CoA (R00271)

## Pathways
- Pyruvate metabolism (map00620)
- Metabolic pathways (map01100)

## Functional classification
- Enzymes > 2. Transferases > 2.3  Acyltransferases > 2.3.3  Acyl groups converted into alkyl groups on transfer > 2.3.3.14  homocitrate synthase

## Cross-references
- COG: COG0119
- GO: 0004410

## References
- Zheng L et al. Purification of the Azotobacter vinelandii nifV-encoded homocitrate synthase. J Bacteriol 179:5963-6 (1997) PMID:9294461
- Stricker O et al. Identification and characterization of the nifV-nifZ-nifT gene region from the filamentous cyanobacterium Anabaena sp. strain PCC 7120. J Bacteriol 179:2930-7 (1997) PMID:9139910
